enabled by dct Drer
GO-CAM causal activity model. Organism: Danio rerio.

Activities:
1. activity of dct [mutant phenotype: PMID 33100333]
   is causally upstream of or within melanin metabolic process [mutant phenotype: PMID 33100333]

Gene products: dct